A KEGG ortholog group

Pathways:
* Exopolysaccharide biosynthesis (map00543)
* Biofilm formation - Vibrio cholerae (map05111)

Functional classification:
* KEGG Orthology (KO) > Brite Hierarchies > Protein families: metabolism > Glycosyltransferases
* Glycosyltransferases > Polysaccharide > Bacterial polysaccharide (excluding LPS)

Name of this ortholog: polysaccharide biosynthesis protein VpsK
KEGG ortholog K25886
Symbol: vpsK

Cross-references:
* COG: COG1922
* CAZy: GT26

References:
* Fong JC et al. Role of Vibrio polysaccharide (vps) genes in VPS production, biofilm formation and Vibrio cholerae pathogenesis. Microbiology 156:2757-69 (2010) doi:10.1099/mic.0.040196-0
